MNXR140152: RXN-10013.c

Reaction: [1-(2-amino-7-methyl-4-oxo-7,8-dihydro-3H-pteridin-6-yl)]ethyl-(4-aminophenyl)-1-deoxy-5-[1-alpha -D- ribofuranosyl triphosphate]-D-ribitol (MNXM10401) + AMP (MNXM728294) = [1-(2-amino-7-methyl-4-oxo-7,8-dihydro-3H-pteridin-6-yl)]ethyl-(4-aminophenyl)-1-deoxy-5-[1-alpha -D- ribofuranosyl 5-phosphate]-D-ribitol (MNXM1101201) + ATP (MNXM3)
Mass and charge balanced.
Compounds:
- [1-(2-amino-7-methyl-4-oxo-7,8-dihydro-3H-pteridin-6-yl)]ethyl-(4-aminophenyl)-1-deoxy-5-[1-alpha -D- ribofuranosyl triphosphate]-D-ribitol (MNXM10401; metacycM:CPD-10771), C25H35N6O18P3, charge -4, SMILES C[C@@H]1NC2=C(N=C1[C@@H](C)NC1=CC=C(C[C@H](O)[C@H](O)[C@H](O)CO[C@H]3O[C@H](COP(=O)([O-])OP(=O)([O-])OP(=O)([O-])[O-])[C@@H](O)[C@H]3O)C=C1)C(=O)NC(N)=N2
- AMP (MNXM728294; chebi:456215), C10H12N5O7P, charge -2, SMILES NC1=NC=NC2=C1N=CN2[C@@H]1O[C@H](COP(=O)([O-])[O-])[C@@H](O)[C@H]1O
- [1-(2-amino-7-methyl-4-oxo-7,8-dihydro-3H-pteridin-6-yl)]ethyl-(4-aminophenyl)-1-deoxy-5-[1-alpha -D- ribofuranosyl 5-phosphate]-D-ribitol (MNXM1101201; metacycM:CPD-10770), C25H35N6O12P, charge -2, SMILES C[C@@H]1NC2=C(N=C1[C@@H](C)NC1=CC=C(C[C@H](O)[C@H](O)[C@H](O)CO[C@H]3O[C@H](COP(=O)([O-])[O-])[C@@H](O)[C@H]3O)C=C1)C(=O)NC(N)=N2
- ATP (MNXM3; chebi:30616), C10H12N5O13P3, charge -4, SMILES NC1=NC=NC2=C1N=CN2[C@@H]1O[C@H](COP(=O)([O-])OP(=O)([O-])OP(=O)([O-])[O-])[C@@H](O)[C@H]1O

The same reaction in each source database:
- MetaCyc RXN-10013: [1-(2-amino-7-methyl-4-oxo-7,8-dihydro-3H-pteridin-6-yl)]ethyl-(4-aminophenyl)-1-deoxy-5-[1-alpha -D- ribofuranosyl 5-phosphate]-D-ribitol + ATP => [1-(2-amino-7-methyl-4-oxo-7,8-dihydro-3H-pteridin-6-yl)]ethyl-(4-aminophenyl)-1-deoxy-5-[1-alpha -D- ribofuranosyl triphosphate]-D-ribitol + AMP
- ModelSEED rxn20804 (RXN-10013.c): ATP + 7,8-H2pterin-6-ylmethyl-l-(4-aminophenyl)-1-deoxy-5-[1-alpha -D- ribofuranosyl 5-phosphate]-D-ribitol = AMP + 7,8-H2pterin-6-ylmethyl-l-(4-aminophenyl)-1-deoxy-5-[1-alpha -D- ribofuranosyl triphosphate]-D-ribitol
